glutamate receptor, ionotropic kainate 5
KEGG ortholog K05205
Symbol: GRIK5

Pathways:
* Neuroactive ligand-receptor interaction (map04080)
* Neuroactive ligand signaling (map04082)
* Glutamatergic synapse (map04724)
* map04900 (map04900)

Functional classification:
* KEGG Orthology (KO) > Brite Hierarchies > Protein families: signaling and cellular processes > Ion channels
* Ion channels > Ligand-gated channels > Glutamate (ionotropic)

Genes in model organisms:
* Homo sapiens (human): GRIK5
* Mus musculus (house mouse): Grik5
* Rattus norvegicus (rat): Grik5
* Danio rerio (zebrafish): si:ch211-264f5.8, grik5

Cross-references:
* GO: 0005234 0015277
* TC: 1.A.10.1

References:
* Kamboj RK et al. Molecular structure and pharmacological characterization of humEAA2, a novel human kainate receptor subunit. Mol Pharmacol 42:10-5 (1992) PMID:1321949
